Caption: (A) Model for NRF2 regulation in BRCA1-associated tumorigenesis. In breast tissue, estrogen induces NRF2 activation through the PI3K/AKT pathway in BRCA1-deficient cells and protects them from ROS-induced cell death. (B) Major estrogen sources in humans and mice. Red arrow indicates major tissue source of estrogen in premenopausal women. (C) Paracrine signaling in the mammary gland. In response to estrogen and progesterone, paracrine mediators promote the proliferation and differentiation of stem/progenitor cells, as well as ERα-/PR-negative luminal epithelial cells.
Paper: Tissue-specific tumor suppression by BRCA1. Eva Y.-H.P. Lee, et al. Proc Natl Acad Sci U S A. 2014 Mar 25;111(12):4353-4354. PMC3970521, Fig. 1
Pathway figure: Model for NRF2 regulation in BRCA1-associated tumorigenesis
